TP63 (Homo sapiens): relations recorded in NCI Pathway Interaction Database
These relations were computed from reaction records, so a cited paper may support only one of the underlying steps.

TP63 has its state changed by ITCH [PMID 16908849, 18806757]; PML [PMID 16007146, 20559324, 20613985]; WWP1 [PMID 16908849, 18806757].